Caption: The serotonin–melatonin axis, protective indole acids, endogenous indole formation, and the kynurenine–niacin pathway are dependent on a sufficient supply of tryptophan
Paper: Special Issue “Tryptophan in Nutrition and Health 3.0”. Burkhard Poeggeler, et al. Int J Mol Sci. 2025 Sep;26(17). PMC12428979, F1
Pathway figure: Special Issue “Tryptophan in Nutrition and Health 3.0”
